The Synthetic Transmembrane Ion Shuttling/Fishing (TISF) Family (TC 2.B.48)
============================================================

Transporter Classification Database family. Class 2: Electrochemical Potential-driven Transporters; subclass 2.B: Nonribosomally synthesized porters.

The Synthetic Transmembrane Ion Shuttling/Fishing (TISF) Family Ye et al. 2019 reported an 'ion-fishing' mechanism as an alternative to conventional carrier or channel mechanisms for mediating efficient and selective transmembrane K+ fluxes. The molecular framework underlying the fishing mechanism consists of a fishing rod, a fishing line and a fishing bait/hook, which encloses the ion to be transported across the membrane. It is simple but modularly modifiable. This feature enables rapid construction of a series of molecular ion fishers with different ion transport patterns. While more efficient ion transport is generally achieved by using 18-crown-6 as the fishing bait/hook, ions are transported selectivity since the K+/Na+ ratio depends on the length of the fishing line, with the most selective MF6-C14 exhibiting high selectivity (K+/Na+ = up to 18) and high activity. Since the 'cage' inclosing the transported ion shuttles across the membrane, we classify this type of transport as a carrier-type rather than a channel-type.